MAPK8IP1P2 (Homo sapiens): relations recorded in Comparative Toxicogenomics Database

MAPK8IP1P2 is affected by valproic acid [PMID 29154799].